skr-1, Protein SKR-1 (Caenorhabditis elegans)

Lipid-related gene in the LIPID MAPS Proteome Database (LMP008107). Gene ID 172775. UniProt G5ECU1.

Synonyms: CELE_F46A9.5
GO process: positive regulation of apoptotic process (IMP); ubiquitin-dependent protein catabolic process (IEA)
Domains: BTB/POZ_fold; E3_ubiquit_lig_SCF_Skp; Skp1_comp; Skp1_comp_POZ; Skp1_comp_dimer